Relations of Homo sapiens TXLNGY in Comparative Toxicogenomics Database, through Pathway Commons
Gene-to-gene relations here were derived automatically, often by joining two papers through a shared chemical. They need not mean that one gene acts on the other.

TXLNGY has its expression controlled by IFNA1 [PMID 20370541]; IFNA13 [PMID 20370541].
TXLNGY is affected by 8-Br-cAMP [PMID 22079614]; CH-223191 [PMID 28655636]; Selenium [PMID 19244175]; Silver [PMID 26014281]; Vincristine [PMID 23649840]; Vitamin E [PMID 19244175]; acrylamide [PMID 32763439]; aflatoxin B1 [PMID 27153756]; aristolochic acid A [PMID 33212167]; arsenite(3-) [PMID 23974009]; benzo[a]pyrene [PMID 20106945, 21632981, 27901495]; bortezomib [PMID 20977926]; butanal [PMID 26079696]; cyclosporin A [PMID 25562108]; dicrotophos [PMID 28302478]; doxorubicin [PMID 29803840]; hexadecanoic acid [PMID 32347412]; methyl methanesulfonate [PMID 23649840]; potassium chromate [PMID 22714537]; silicon dioxide [PMID 25895662]; temozolomide [PMID 31758290]; zidovudine [PMID 20370541].